MetaCyc pathway: L-lysine degradation III

6 reactions in ModelSEED biochemistry, ordered through shared intermediates.

1. rxn20056 | LYSACET-RXN.c | Acetyl-CoA + L-Lysine <=> CoA + H+ + N6-acetyl-L-lysine | EC 2.3.1.32; dG'0 -6.0 +/- 0.6 kcal/mol (eQuilibrator)
2. rxn19024 | ACETCAPR-RXN.c | 2-Oxoglutarate + N6-acetyl-L-lysine <=> L-Glutamate + 2-Oxo-6-acetamidocaproate | EC 2.6.1.-; dG'0 -0.3 +/- 0.5 kcal/mol (eQuilibrator)
3. rxn02893 | R04142 | H2O + NAD + 2-Oxo-6-acetamidocaproate => NADH + CO2 + H+ + 5-Acetamidopentanoate | EC 1.1.1.-, 1.2.4.-
4. rxn01632 | 5-Acetamidopentanoate amidohydrolase | H2O + 5-Acetamidopentanoate <=> Acetate + 5-Aminopentanoate | EC 3.5.1.-, 3.5.1.63; dG'0 -1.5 +/- 0.5 kcal/mol (eQuilibrator)
5. rxn01631 | 5-Aminopentanoate:2-oxoglutarate aminotransferase | 2-Oxoglutarate + 5-Aminopentanoate <=> L-Glutamate + 5-Oxopentanoate | EC 2.6.1.48; dG'0 -0.1 +/- 0.5 kcal/mol (eQuilibrator)
6. rxn01729 | glutarate-semialdehyde:NAD+ oxidoreductase | H2O + NAD + 5-Oxopentanoate => NADH + 2 H+ + Glutarate | EC 1.2.1.20; dG'0 -8.9 +/- 0.4 kcal/mol (eQuilibrator)

Classes: L-lysine Degradation; Proteinogenic Amino Acid Degradation; Amino Acid Degradation; Degradation/Utilization/Assimilation

Contained in: superpathway of L-lysine degradation